Resveratrol
Oncorhynchus mykiss, Comparative Toxicogenomics Database, MeSH D000077185

Resveratrol results in decreased expression of mRNA:
- AHR, CYP1A1 (PMID 18282621)

Resveratrol results in increased expression of protein:
- CYP1A (PMID 16466815)

Interactions in context:
- Resveratrol affects the reaction [beta-Naphthoflavone results in increased expression of AHR protein] (PMID 16466815)
- Resveratrol inhibits the reaction [beta-Naphthoflavone inhibits the reaction [Adrenocorticotropic Hormone results in increased expression of CYP11A1 mRNA]] (PMID 16410306)
- Cycloheximide inhibits the reaction [Resveratrol results in increased expression of CYP1A protein] (PMID 16466815)
- Dactinomycin affects the reaction [Resveratrol results in increased expression of CYP1A protein] (PMID 16466815)
- Resveratrol affects the reaction [beta-Naphthoflavone results in increased expression of CYP1A protein] (PMID 16466815)
- Resveratrol inhibits the reaction [Benzo(a)pyrene results in increased expression of CYP1A protein] (PMID 17583686)
- Resveratrol affects the reaction [beta-Naphthoflavone results in increased expression of CYP1A1 mRNA] (PMID 16466815)
- Resveratrol inhibits the reaction [beta-Naphthoflavone results in increased expression of CYP1A1 mRNA] (PMID 16410306)
- Resveratrol inhibits the reaction [beta-Naphthoflavone results in increased expression of CYP1A1 protein] (PMID 16410306)
- Resveratrol binds to and results in decreased activity of ESR1 protein (PMID 18348622)
- Resveratrol inhibits the reaction [beta-Naphthoflavone inhibits the reaction [Adrenocorticotropic Hormone results in increased expression of STAR mRNA]] (PMID 16410306)
